Events in order:
1. Molecular initiating event: Inhibition, monocarboxylate transporter 8 (MCT8) [molecular level]
2. Molecular initiating event: Inhibition, organic anion-transporting polypeptide 1C1 (OATP1C1) [molecular level]
3. Molecular initiating event: Inhibition, Deiodinase 2 [molecular level]
4. Molecular initiating event: Antagonism, Thyroid Receptor [molecular level]
5. Key event: Brain thyroid hormone (T4/T3) decreased [organ level]
6. Key event: Reduced levels of BDNF [molecular level]
7. Key event: Increase, Cell cycle disruption [cellular level]
8. Key event: Decreased, myelin basic protein expression in oligodendrocytes [molecular level]
9. Key event: Decrease of synaptogenesis [cellular level]
10. Key event: Demyelination, increased [cellular level]
11. Key event: Impaired axonal insulation [tissue level]
12. Key event: Decrease, neural network maturation [tissue level]
13. Key event: Decrease of neuronal network function [organ level]
14. Key event: Altered, white brain matter [tissue level]
15. Adverse outcome: Impairment, Learning and memory [individual level]
16. Adverse outcome: Locomotor function. Impaired [population level]

Causal links:
- Inhibition, monocarboxylate transporter 8 (MCT8) -> Brain thyroid hormone (T4/T3) decreased (adjacent)
- Inhibition, organic anion-transporting polypeptide 1C1 (OATP1C1) -> Brain thyroid hormone (T4/T3) decreased (adjacent)
- Inhibition, Deiodinase 2 -> Brain thyroid hormone (T4/T3) decreased (adjacent)
- Brain thyroid hormone (T4/T3) decreased -> Antagonism, Thyroid Receptor (adjacent)
- Antagonism, Thyroid Receptor -> Reduced levels of BDNF (adjacent)
- Antagonism, Thyroid Receptor -> Increase, Cell cycle disruption (adjacent)
- Antagonism, Thyroid Receptor -> Decreased, myelin basic protein expression in oligodendrocytes (adjacent)
- Reduced levels of BDNF -> Decrease of synaptogenesis (adjacent)
- Increase, Cell cycle disruption -> Demyelination, increased (adjacent)
- Decreased, myelin basic protein expression in oligodendrocytes -> Demyelination, increased (adjacent)
- Decrease of synaptogenesis -> Decrease, neural network maturation (adjacent)
- Demyelination, increased -> Impaired axonal insulation (adjacent)
- Decrease, neural network maturation -> Locomotor function. Impaired (adjacent)
- Decrease, neural network maturation -> Impairment, Learning and memory (adjacent)
- Impaired axonal insulation -> Decrease of neuronal network function (adjacent)
- Decrease of neuronal network function -> Altered, white brain matter (adjacent)
- Altered, white brain matter -> Impairment, Learning and memory (adjacent)
- Altered, white brain matter -> Locomotor function. Impaired (adjacent)
- Brain thyroid hormone (T4/T3) decreased -> Reduced levels of BDNF (non-adjacent)

Name: Decreased thyroid hormone levels in the brain regulated via transport, metabolism and TR activation leading to decreased cognition and motor function
Adverse outcome pathway 610, AOP-Wiki. Short name: Decreased TH levels leading to developmental neurotoxicity

Evidence for chemical initiation (Inhibition, Deiodinase 2):
Olker et al. (2019) identified 20 DIO2-specific inhibitors using a human recombinant DIO2 enzyme (e.g., tetramethrin, elzasonan). Another typical inhibitor of DIO2 (and DIO1 and 3) is iopanoic acid (IOP), which acts as a substrate of all three DIO isoforms (Renko et al., 2015). In fact, many compounds inhibit all three DIO isoforms. Olker et al. (2019) identified 93 compounds that inhibit DIOs 1, 2 and 3.

Regulatory relevance (Impairment, Learning and memory):
A prime example of impairments in learning and memory as the adverse outcome for regulatory action is developmental lead exposure and IQ function in children (Bellinger, 2012). Most methods are well established in the published literature and many have been engaged to evaluate the effects of developmental thyroid disruption. The US EPA and OECD Developmental Neurotoxicity (DNT) Guidelines (OCSPP 870.6300 or OECD TG 426) as well as OECD TG 443 (OECD, 2018) both require testing of learning and memory (USEPA, 1998; OECD, 2007) advising to use the following tests passive avoidance, delayed-matching-to-position for the adult rat and for the infant rat, olfactory conditioning, Morris water maze, Biel or Cincinnati maze, radial arm maze, T-maze, and acquisition and retention of schedule-controlled behavior. These DNT Guidelines have been deemed valid to identify developmental neurotoxicity and adverse neurodevelopmental outcomes (Makris et al., 2009).
Also, in the frame of the OECD GD 43 (2008) on reproductive toxicity, learning and memory testing may have potential to be applied in the context of developmental neurotoxicity studies. However, many of the learning and memory tasks used in guideline studies may not readily detect subtle impairments in cognitive function associated with modest degrees of developmental thyroid disruption (Gilbert et al., 2012).

Known modulating factors:
Modulating Factor (MF) | Influence or Outcome | KER(s) involved
| |